# Thevetin A
KEGG compound C08882
Also called: Cannogenin 3-O-gentiobiosylthevetoside

Properties:
- Formula: C42H64O19
- Exact mass: 872.4042
- Mol weight: 872.94

Classification:
- Lipids > ST  Sterol lipids > ST01 Sterols > ST0112 Cardanolides and derivatives
- Phytochemical compounds > Terpenoids > Steroids > Cardanolide
- Glycosides > O-glycosides > Cardiac glycosides

Cross-references:
- CAS: 37933-66-7
- PubChem: 11075
- LIPIDMAPS: LMST01120019
- KNApSAcK: C00003639
- NIKKAJI: J17.845D
